NOD2 (Homo sapiens): relations recorded in Comparative Toxicogenomics Database
This database curates links between chemicals and genes. Its gene-to-gene pairs are inferred by rule, often only because both genes are linked to the same chemical, so the cited papers may not show a direct effect.

NOD2 changes the state of ATF3 [PMID 22003189]; CXCL1 [PMID 22003189]; CXCL8 [PMID 22003189]; MAP1LC3B [PMID 23880069]; RELA [PMID 22003189].
NOD2 controls expression of ATF3 [PMID 22003189]; CXCL1 [PMID 22003189]; CXCL8 [PMID 22003189].
NOD2 has its expression controlled by HIF1A [PMID 23880069]; IFNG [PMID 21878375]; IL1B [PMID 21878375]; TNF [PMID 21878375].
NOD2 has its state changed by CYP4Z1 [PMID 18413660, 22841774].
NOD2 is affected by Arsenic [PMID 28793237]; Delta(9)-tetrahydrocannabinol [PMID 29691375]; N(alpha)-methyl-L-tryptophan [PMID 31054353]; S-(1,2-dichlorovinyl)-L-cysteine [PMID 35811015]; Silver [PMID 26014281]; aflatoxin B1 [PMID 30157460]; aripiprazole [PMID 31476115]; benzo[a]pyrene [PMID 27901495]; benzo[e]pyrene [PMID 30157460]; butanal [PMID 26079696]; calcitriol [PMID 16002434]; copper(II) sulfate [PMID 19549813]; curcumin [PMID 18413660]; cyclosporin A [PMID 27989131]; dimethylarsinic acid [PMID 28793237]; dioxygen [PMID 23880069]; dodecanoic acid [PMID 18413660]; entinostat [PMID 27188386]; lipopolysaccharide [PMID 21878375, 25890327, 35811015]; methapyrilene [PMID 30157460]; methotrexate [PMID 17400583]; muramyl dipeptide [PMID 18413660, 28450277]; nickel atom [PMID 25583101]; ozone [PMID 31476115]; sulfoglycosphingolipid.
NOD2 is affected by sulfolipid I [PMID 23880069]; testosterone [PMID 33359661].
NOD2 is in a complex with HIF1A.